Automatic matches of the figure's words to Mus musculus gene names (unchecked): Rpe, fa, Ldha

Caption: Aerobic glycolysis could serve as a metabolic adaptation to promote anabolism and visual cycle in the photoreceptors. Lactate represents carbon that is unavailable for oxidation and ATP generation. We favor a model where allosteric and FGF-mediated promotion of Warburg effect would funnel glucose towards glycolytic pathway enabling generation of NADPH- a key cofactor in lipid biosynthesis and visual cycle, and nucleotides- required RNA biosynthesis to replenish proteins lost in disc shedding and phototransduction. Since methods to quantify selective glucose uptake by photoreceptors in undissociated state are not available, its fate specifically in the photoreceptors and relative contribution of glycolysis to the ATP pool in these cells is currently not decipherable. Other fuels such as fatty acids can be used in the mitochondria for ATP requirements (). A byproduct of mitochondrial activity is ROS generation. NADPH plays a critical role in ROS detoxification as well. Thus, in this way aerobic glycolysis might support sustainable energy generation by the photoreceptors. It is worth noting that the blood pressure in choroidal vasculature (that lies behind the photoreceptors) is not regulated and is generally considered to provide unabated supply of nutrients and oxygen to the neural retina. Given this anatomical feature, metabolic regulation in photoreceptors might not be geared toward economizing carbon allocation. Thus, aerobic glycolysis might not be a wasteful process, but a metabolic adaptation to meet multiple physiological needs.DOI: http://dx.doi.org/10.7554/eLife.25946.022
Paper: Glycolytic reliance promotes anabolism in photoreceptors. Yashodhan Chinchore, et al. eLife. 2017;6:e25946. PMC5499945, SF4_1
Pathway figure: Model summarizing regulation of glycolysis and its contribution to photoreceptor physiology
